Methyl Parathion
Capra, Comparative Toxicogenomics Database, MeSH D008743

Methyl Parathion results in decreased activity of protein:
- CTSB (PMID 8406551)
